Drug: Efzofitimod (INN)
KEGG drug D12612
Also called: Efzofitimod (genetical recombination) (JAN)

Properties:
* Formula: C2886H4562N774O866S18
* Exact mass: 64495.1704
* Mol weight: 64534.97
* Type: Peptide
* Sequence: MDKTHTCPPC PAPELLGGPS VFLFPPKPKD TLMISRTPEV TCVVVDVSHE DPEVKFNWYV DGVEVHNAKT KPREEQYNST YRVVSVLTVL HQDWLNGKEY KCKVSNKALP APIEKTISKA KGQPREPQVY TLPPSRDELT KNQVSLTCLV KGFYPSDIAV EWESNGQPEN NYKTTPPVLD SDGSFFLYSK LTVDKSRWQQ GNVFSCSVMH EALHNHYTQK SLSLSPGKAE RAALEELVKL QGERVRGLKQ QKASAELIEE EVAKLLKLKA QLGPDESKQK FVLKTPK (Disulfide bridge: 7-7', 10-10', 42-102, 148-206, 42'-102', 148'-206')

Efficacy:
* Immunomodulator

Targets:
* HARS

Pathways of the targets:
* Aminoacyl-tRNA biosynthesis (hsa00970)

Classification:
* Target-based classification of drugs > Enzymes > Ligases (EC6) > Aminoacyl tRNA synthase > HARS

Cross-references:
* CAS: 2566615-11-8
* PubChem: 497621025
